PDGFRA
Organism: Homo sapiens
Protein name: Platelet-derived growth factor receptor alpha

Receptors in cell-cell communication lists:
EPHA4 (Ephrin type-A receptor 4): listed by Cellinker (via LIANA)
FGFR1 (Fibroblast growth factor receptor 1): listed by Cellinker (via LIANA)
PDGFC (Platelet-derived growth factor C): listed by HPMR (via LIANA); most lists have ligand and receptor the other way round